Pathway: peptidoglycan biosynthesis
Organism: Vibrio cholerae serotype O1 (strain ATCC 39541 / Classical Ogawa 395 / O395)

Class: Cell wall biogenesis

Member: D-alanine--D-alanine ligase, gene ddl (VC0395_0515), UniProt A5F083, EC 6.3.2.4
  2 D-alanine + ATP = D-alanyl-D-alanine + ADP + phosphate + H(+) [RHEA:11224]
  Cofactors: Mg(2+), Mn(2+)
  Location: Cytoplasm
  Evidence for the pathway: by sequence model
Member: Phospho-N-acetylmuramoyl-pentapeptide-transferase, gene mraY (VC0395_A1982), UniProt A5F5N2, EC 2.7.8.13
  UDP-N-acetyl-alpha-D-muramoyl-L-alanyl-gamma-D-glutamyl-meso-2,6-diaminopimeloyl-D-alanyl-D-alanine + di-trans,octa-cis-undecaprenyl phosphate = di-trans,octa-cis-undecaprenyl diphospho-N-acetyl-alpha-D-muramoyl-L-alanyl-D-glutamyl-meso-2,6-diaminopimeloyl-D-alanyl-D-alanine + UMP [RHEA:28386]
  Cofactors: Mg(2+)
  Location: Cell inner membrane; Multi-pass membrane protein
  Evidence for the pathway: by sequence model
Member: UDP-N-acetylglucosamine 1-carboxyvinyltransferase, gene murA (VC0395_A2096), UniProt A5F5B4, EC 2.5.1.7
  phosphoenolpyruvate + UDP-N-acetyl-alpha-D-glucosamine = UDP-N-acetyl-3-O-(1-carboxyvinyl)-alpha-D-glucosamine + phosphate [RHEA:18681]
  Location: Cytoplasm
  Evidence for the pathway: by sequence model
Member: UDP-N-acetylenolpyruvoylglucosamine reductase, gene murB (VC0395_A2716), UniProt A5F3P9, EC 1.3.1.98
  UDP-N-acetyl-alpha-D-muramate + NADP(+) = UDP-N-acetyl-3-O-(1-carboxyvinyl)-alpha-D-glucosamine + NADPH + H(+) [RHEA:12248]
  Cofactors: FAD
  Location: Cytoplasm
  Evidence for the pathway: by sequence model
Member: UDP-N-acetylmuramate--L-alanine ligase, gene murC (VC0395_A1978), UniProt A5F5M8, EC 6.3.2.8
  UDP-N-acetyl-alpha-D-muramate + L-alanine + ATP = UDP-N-acetyl-alpha-D-muramoyl-L-alanine + ADP + phosphate + H(+) [RHEA:23372]
  Location: Cytoplasm
  Evidence for the pathway: by sequence model
Member: UDP-N-acetylmuramoylalanine--D-glutamate ligase, gene murD (VC0395_A1981), UniProt A5F5N1, EC 6.3.2.9
  UDP-N-acetyl-alpha-D-muramoyl-L-alanine + D-glutamate + ATP = UDP-N-acetyl-alpha-D-muramoyl-L-alanyl-D-glutamate + ADP + phosphate + H(+) [RHEA:16429]
  Location: Cytoplasm
  Function: Cell wall formation. Catalyzes the addition of glutamate to the nucleotide precursor UDP-N-acetylmuramoyl-L-alanine (UMA).
  Evidence for the pathway: by sequence model
Member: UDP-N-acetylglucosamine--N-acetylmuramyl-(pentapeptide) pyrophosphoryl-undecaprenol N-acetylglucosamine transferase, gene murG (VC0395_A1979), UniProt A5F5M9, EC 2.4.1.227
  di-trans,octa-cis-undecaprenyl diphospho-N-acetyl-alpha-D-muramoyl-L-alanyl-D-glutamyl-meso-2,6-diaminopimeloyl-D-alanyl-D-alanine + UDP-N-acetyl-alpha-D-glucosamine = di-trans,octa-cis-undecaprenyl diphospho-[N-acetyl-alpha-D-glucosaminyl-(1->4)]-N-acetyl-alpha-D-muramoyl-L-alanyl-D-glutamyl-meso-2,6-diaminopimeloyl-D-alanyl-D-alanine + UDP + H(+) [RHEA:31227]
  Location: Cell inner membrane; Peripheral membrane protein; Cytoplasmic side
  Function: Cell wall formation. Catalyzes the transfer of a GlcNAc subunit on undecaprenyl-pyrophosphoryl-MurNAc-pentapeptide (lipid intermediate I) to form undecaprenyl-pyrophosphoryl-MurNAc-(pentapeptide)GlcNAc (lipid intermediate II).
  Evidence for the pathway: by sequence model
Member: Glutamate racemase, gene murI (VC0395_A2339), UniProt A5F4P4, EC 5.1.1.3
  L-glutamate = D-glutamate [RHEA:12813]
  Evidence for the pathway: by sequence model
